CCDC9B (chromosome 15 open reading frame 52)
Signalling relations curated in SPIKE. Organism: Homo sapiens.

Upstream: CREB1 activates (+) CCDC9B by transcription regulation. CREB1 TF target genes [Sherman 2010, PMID 20864035]